One subsystem of Smallbone2013 - Yeast metabolic model with modular rate law, merged with Pritchard 2002 (BioModels BIOMD0000000473), a genome-scale metabolic model of Saccharomyces cerevisiae S288C: 3 reactions.
The model assigns no subsystems; reactions are grouped by the KEGG pathway of their KEGG reaction, so a group may be only a fragment of its pathway.

1. trehalose-phosphatase
   alpha,alpha-trehalose 6-phosphate <=> phosphate + trehalose  (cell)

2. UTP-glucose-1-phosphate uridylyltransferase
   D-glucose 1-phosphate + UTP <=> diphosphate + UDP-D-glucose  (cell)

3. 1,3-beta-glucan synthase
   UDP-D-glucose <=> (1->3)-beta-D-glucan + UDP  (cell)

Subsystem: Starch and sucrose metabolism